Dikicioglu2018 - Genome-scale metabolic model of Saccharomyces cerevisiae including comprehensive iron metabolism network (BioModels MODEL1709260000): Fructose and mannose metabolism
Organism: Saccharomyces cerevisiae S288C
5 reactions and 6 genes.
The model assigns no subsystems; reactions are grouped by the KEGG pathway of their KEGG reaction, so a group may be only a fragment of its pathway.

- D-fructose 1-phosphate ⇌ D-glyceraldehyde + dihydroxyacetone phosphate in the cytoplasm. D-fructose 1-phosphate D-glyceraldehyde-3-phosphate-lyase, encoded by FBA1.
- D-glucitol + NAD → D-fructose + H+ + NADH in the cytoplasm. D-sorbitol dehydrogenase (D-fructose producing), encoded by SOR1.
- ATP + D-mannose → ADP + D-mannose 6-phosphate + H+ in the cytoplasm. hexokinase (D-mannose:ATP), encoded by HXK1 or HXK2.
- D-mannose 1-phosphate ⇌ D-mannose 6-phosphate in the cytoplasm. phosphomannomutase, encoded by SEC53.
- D-mannose 1-phosphate + GTP + H+ → diphosphate + GDP-alpha-D-mannose in the cytoplasm. mannose-1-phosphate guanylyltransferase, encoded by PSA1.